CDP-diacylglycerol biosynthesis in Staphylococcus haemolyticus (strain JCSC1435)

Class: Phospholipid metabolism

Sub-pathway: CDP-diacylglycerol from sn-glycerol 3-phosphate
Step 3 of 3: Phosphatidate cytidylyltransferase, gene cdsA (SH1653), UniProt Q4L5W3, EC 2.7.7.41
  a 1,2-diacyl-sn-glycero-3-phosphate + CTP + H(+) => a CDP-1,2-diacyl-sn-glycerol + diphosphate [RHEA:16229]
  Location: Cell membrane; Multi-pass membrane protein
  Evidence for the pathway: by similarity
